Curated chemical-gene interactions, Comparative Toxicogenomics Database
Organism: organism not stated

The compound results in increased expression of:
- CSF2, CXCL1, IL1A (PMID 19914270)

The compound results in increased secretion of protein:
- VEGFA (PMID 22507881)

Interactions in context:
- the compound inhibits the reaction [Tetrachlorodibenzodioxin binds to AHR protein] (PMID 8924591)
- CAT protein inhibits the reaction [the compound affects the reaction [TJP1 protein binds to OCLN protein]] (PMID 21122029)
- SOD2 protein inhibits the reaction [the compound affects the reaction [TJP1 protein binds to OCLN protein]] (PMID 21122029)
- the compound affects the reaction [TJP1 protein binds to OCLN protein] (PMID 21122029)
- Acetylcysteine inhibits the reaction [the compound results in increased secretion of VEGFA protein] (PMID 22507881)
- tin protoporphyrin IX inhibits the reaction [the compound results in increased secretion of VEGFA protein] (PMID 22507881)

Compound: Vehicle Emissions (MeSH D001335)
